Decreased, Neuronal network function in adult brain leads to Neurological disorder
Key event relationship 3072, AOP-Wiki
Upstream event: Decreased, Neuronal network function in adult brain
Downstream event: Neurological disorder

Part of:
- Neuron defect induced early behavioral change (AOP 471)